Curated chemical-gene interactions, Comparative Toxicogenomics Database
Organism: Danio rerio

Effects on cell and tissue processes:
- [the compound affects larval development] which affects axis specification, in Body Regions (PMID 29094189)
- the compound affects chemosensory behavior, in Embryo, Nonmammalian (PMID 29094189)
- [the compound affects larval behavior] which affects chemosensory behavior (PMID 29094189)
- the compound affects embryo development, in Embryo, Nonmammalian (PMID 29094189)
- [the compound affects larval development] which affects eye development, in Body Regions (PMID 29094189)
- the compound affects larval behavior (PMID 29094189)
- [the compound affects larval behavior] which affects optomotor response (PMID 29094189)
- the compound affects larval development, in Body Regions (PMID 29094189)
- the compound affects larval development, in Yolk Sac (PMID 29094189)
- the compound affects larval development, in Jaw (PMID 29094189)
- [the compound affects larval development] which affects pericardium development, in Body Regions (PMID 29094189)
- the compound affects optomotor response, in Embryo, Nonmammalian (PMID 29094189)

Compound: 4-hydroxyphenanthrene (MeSH C092103)
